# MSHA biogenesis protein MshJ
KEGG ortholog K12280
Symbol: mshJ

Functional classification:
* KEGG Orthology (KO) > Brite Hierarchies > Protein families: signaling and cellular processes > Secretion system
* Secretion system > Type II secretion system > MSHA pilus biogenesis protein

References:
* Hase CC et al. Genetic characterization of mannose-sensitive hemagglutinin (MSHA)-negative mutants of Vibrio cholerae derived by Tn5 mutagenesis. Gene 150:17-25 (1994) PMID:7959047
